Reaction: Mannose inositol phosphorylceramide ceramide 3 26C + 100 H2O = 100 Ceramide 3 Phytosphingosinen C260OH + 100 mannosylinositol-1-phosphate
Not balanced or not checked.

The same reaction in each source database:
- BiGG: H+ + Ceramide 3  Phytosphingosinen C260OH  C44H89NO5 + Mannose 1D myo Inositol 1 phosphate C12H21O14P1 = H2O H2O + 0.01 Mannose inositol phosphorylceramide  ceramide 3  26C  C5600H10900N100O1800P100

Names: Mannose inositol phosphorylceramide ceramide 3 26C phospholipase C

Source identifiers: BiGG MIPC326PLC_SC
MetaNetX MNXR143230
